Protein: SRY (sex determining region Y)
Species: Homo sapiens
Database: PhosphoSitePlus regulatory sites
Protein type: DNA-binding; Nuclear receptor co-regulator
UniProt: Q05066

Modified sites with a known effect (1):
- K136 acetylation: YRPRRKAkMLPKNCS | function: molecular association, regulation; intracellular localization | process: cell differentiation, induced | protein binding: KPNB1 (induced) | PMID 15297880
